(8S,9R)-epoxy-(5Z,11Z,14Z)-eicosatrienoate (cpd37332) in ModelSEED biochemistry

formula C20H31O3, charge -1; SMILES CCCCC/C=C\C/C=C\C[C@H]1O[C@H]1C/C=C\CCCC(=O)[O-]; InChIKey DBWQSCSXHFNTMO-ZZMPYBMWSA-M

Synonyms: (5Z)-7-{(2S,3R)-3-[(2Z,5Z)-undeca-2,5-dien-1-yl]oxiran-2-yl}hept-5-enoate; (8S,9R)-EpETrE(1-); (8S,9R)-epoxy-(5Z,11Z,14Z)-icosatrienoate; 8(S),9(R)-EET(1-)

ChEBI 131974

Formed in:
- O2 + Arachidonate + reduced [NADPH--hemoprotein reductase] <=> H2O + H+ + (8S,9R)-epoxy-(5Z,11Z,14Z)-eicosatrienoate + oxidized [NADPH--hemoprotein reductase] (rxn52859)
Consumed in:
- H2O + (8S,9R)-epoxy-(5Z,11Z,14Z)-eicosatrienoate <=> (8S,9S)-dihydroxy-(5Z,11Z,14Z)-eicosatrienoate (rxn53609)
- H2O + (8S,9R)-epoxy-(5Z,11Z,14Z)-eicosatrienoate <=> (8R,9R)-dihydroxy-(5Z,11Z,14Z)-eicosatrienoate (rxn53620)